MNXR198573: 5-demethylubiquinone-8 methyltransferase

Reaction: S-adenosyl-L-homocysteine (MNXM1102167) + ubiquinol-8 (MNXM191) + H(+) (MNXM1) = S-adenosyl-L-methionine (MNXM1363767) + 3-demethylubiquinol-8 (MNXM1363938)
Mass and charge balanced.
Compounds:
- S-adenosyl-L-homocysteine (MNXM1102167; chebi:57856), C14H20N6O5S, charge 0, SMILES NC1=NC=NC2=C1N=CN2[C@@H]1O[C@H](CSCC[C@H]([NH3+])C(=O)[O-])[C@@H](O)[C@H]1O
- ubiquinol-8 (MNXM191; chebi:61682), C49H76O4, charge 0, SMILES COC1=C(O)C(C)=C(C/C=C(\C)CC/C=C(\C)CC/C=C(\C)CC/C=C(\C)CC/C=C(\C)CC/C=C(\C)CC/C=C(\C)CCC=C(C)C)C(O)=C1OC
- H(+) (MNXM1; mnx:PROTON), H, charge 1, SMILES [H+]
- S-adenosyl-L-methionine (MNXM1363767; chebi:59789), C15H23N6O5S, charge 1, SMILES C[S+](CC[C@H]([NH3+])C(=O)[O-])C[C@H]1O[C@@H](N2C=NC3=C2N=CN=C3N)[C@H](O)[C@@H]1O
- 3-demethylubiquinol-8 (MNXM1363938; chebi:61705), C48H74O4, charge 0, SMILES COC1=C(O)C(C/C=C(\C)CC/C=C(\C)CC/C=C(\C)CC/C=C(\C)CC/C=C(\C)CC/C=C(\C)CC/C=C(\C)CCC=C(C)C)=C(C)C(O)=C1O
EC numbers: 2.1.1.64 (3-demethylubiquinol 3-O-methyltransferase)

The same reaction in each source database:
- MetaCyc DHHB-METHYLTRANSFER-RXN (5-demethylubiquinone-8 methyltransferase): S-adenosyl-L-methionine + 3-demethylubiquinol-8 => H+ + ubiquinol-8 + S-adenosyl-L-homocysteine
- Rhea 28679: 3-demethylubiquinol-8 + S-adenosyl-L-methionine = ubiquinol-8 + S-adenosyl-L-homocysteine + H(+)
- ModelSEED rxn40674 (5-demethylubiquinone-8 methyltransferase): S-Adenosyl-L-methionine + 2-Octaprenyl-3-methyl-5-hydroxy-6-methoxy-1,4-benzoquinone = S-Adenosyl-homocysteine + H+ + Ubiquinol-8
